linoleoyl-CoA,[reduced NADPH---hemoprotein reductase]:oxygen oxidoreductase (omega-hydroxylating)
KEGG reaction R11000

Equation:
Linoleoyl-CoA + [Reduced NADPH---hemoprotein reductase] + Oxygen <=> 18-Hydroxylinoleoyl-CoA + [Oxidized NADPH---hemoprotein reductase] + H2O

Compounds:
* H2O (C00001, H2O)
* Oxygen (C00007, O2)
* Linoleoyl-CoA (C02050, C39H66N7O17P3S)
* [Reduced NADPH---hemoprotein reductase] (C03024)
* [Oxidized NADPH---hemoprotein reductase] (C03161)
* 18-Hydroxylinoleoyl-CoA (C21006, C39H66N7O18P3S)

Substrate-product pairs:
* Linoleoyl-CoA / 18-Hydroxylinoleoyl-CoA (RC00797)

Enzymes:
* long-chain acyl-CoA omega-monooxygenase (EC 1.14.14.129)
* Transferred to 1.14.14.129 (EC 1.14.13.204)

Cross-references:
* RHEA: 45079
